Type: protein
Organism: Homo sapiens

Curated causal relations that act on it:
- pevonedistat (chemical) down-regulates the quantity of [this protein] by chemical inhibition.
  Evidence (PMID 19360080; Homo sapiens, HCT-116 cell): MLN4924 is a potent and selective inhibitor of NEDD8-activating enzyme; A single dose of MLN4924 resulted in a dose- and time-dependent decrease of NEDD8–cullin levels as early as 30 min after administration of compound

Regulated entity: UBE2F
Identifier: Q969M7
Protein name: NEDD8-conjugating enzyme UBE2F